Antimony
Drosophila melanogaster, Comparative Toxicogenomics Database, MeSH D000965

Antimony analog binds to protein:
- Sh (PMID 12665608)
